Organism: Clostridium beijerinckii (strain ATCC 51743 / NCIMB 8052) (Clostridium acetobutylicum)

Sub-pathway: L-glutamate 5-semialdehyde from L-glutamate
Step 2 of 2: Gamma-glutamyl phosphate reductase, gene proA (Cbei_0025), UniProt A6LPD5, EC 1.2.1.41
  L-glutamate 5-semialdehyde + phosphate + NADP(+) = L-glutamyl 5-phosphate + NADPH + H(+) [RHEA:19541]
  Location: Cytoplasm
  Function: Catalyzes the NADPH-dependent reduction of L-glutamate 5-phosphate into L-glutamate 5-semialdehyde and phosphate. The product spontaneously undergoes cyclization to form 1-pyrroline-5-carboxylate.
  Evidence for the pathway: by sequence model

Pathway: L-proline biosynthesis (amino-acid biosynthesis) in Clostridium beijerinckii (strain ATCC 51743 / NCIMB 8052) (Clostridium acetobutylicum).
